MNXR100255: L-threonine/L-glutamine Na-dependent exchange (Gln-L in)

Reaction: L-threonine [side 1] + Na(+) [side 2] + L-glutamine [side 2] = L-threonine [side 2] + Na(+) [side 1] + L-glutamine [side 1]
Mass and charge balanced. Transport between compartments.

The same reaction in each source database:
- BiGG GLNTHRNaEx (L-threonine/L-glutamine Na-dependent exchange (Gln-L in)): L-Glutamine [cytosol] + Sodium [cytosol] + L-Threonine [extracellular] = L-Threonine [cytosol] + L-Glutamine [extracellular] + Sodium [extracellular]
- Rhea 70863: L-threonine(in) + L-glutamine(out) + Na(+)(out) = L-threonine(out) + L-glutamine(in) + Na(+)(in)
- VMH GLNTHRNaEx: Sodium [extracellular] + L-glutamine [extracellular] + L-threonine [cytosol] => Sodium [cytosol] + L-glutamine [cytosol] + L-threonine [extracellular]
